Curated chemical-gene interactions, Comparative Toxicogenomics Database
Organism: Homo sapiens

The compound results in increased expression of mRNA:
- AKT1, AOX1, APAF1, BAX, BCL2, BNIP3, CASP3, CCL5, CYBB, DUOX1, DUOX2, HSP90AA1, HSPA1A, NFE2L2, NFKB1, NOS2, NOX5, NQO1, PTGS2, SQSTM1, TNF, TP53 (PMID 31330490)
- CAMK2A, CAMK2B, GAP43, NEFH, PIK3C3, WNT3A, WNT5A, WNT7A (PMID 32028016)
- CYP3A4 (PMID 19249324)

The compound results in decreased expression of mRNA:
- ATOX1, CAT, CYGB, EPHX2, FTH1, GLA, GPX1, GPX2, GPX3, GSR, GSTZ1, PRDX2, PRDX4, PRDX5, PTGS1, SOD2, TRAPPC6A, TXNRD1 (PMID 31330490)
- NEFL, SYN1 (PMID 32028016)
- TJP1 (PMID 36167171)

The compound results in increased expression of protein:
- BCR, CLIP3, IL6, MAPK1, MAPK3, PPP2R3B (PMID 16790487)

The compound results in decreased activity of protein:
- AR (PMID 20410157)
- CAT (PMID 19961921)
- NQO1 (PMID 31330490)

The compound results in decreased expression of protein:
- HYDIN, SLC6A14 (PMID 16790487)
- STAT6 (PMID 12755381)

The compound binds to protein:
- CAT, PGR (PMID 32278787)

The compound results in increased activity of protein:
- ESR1 (PMID 15064155)
- NR1I2 (PMID 19249324)

The compound results in increased activity of protein polymorphism:
- NR1I2 (PMID 19249324)

Interactions in context:
- Melatonin inhibits the reaction [the compound results in increased expression of AKT1 mRNA] (PMID 31330490)
- Melatonin inhibits the reaction [the compound results in increased expression of AOX1 mRNA] (PMID 31330490)
- the compound binds to and results in increased activity of AR protein (PMID 33049310)
- Dihydrotestosterone inhibits the reaction [the compound results in increased activity of AR protein] (PMID 15064155)
- Melatonin inhibits the reaction [the compound results in increased expression of BAX mRNA] (PMID 31330490)
- Melatonin inhibits the reaction [the compound results in increased expression of BNIP3 mRNA] (PMID 31330490)
- Melatonin inhibits the reaction [the compound results in increased expression of CASP3 mRNA] (PMID 31330490)
- [Melatonin co-treated with the compound] results in increased activity of CAT protein (PMID 19961921)
- Melatonin inhibits the reaction [the compound results in decreased activity of CAT protein] (PMID 19961921)
- N-acetylserotonin inhibits the reaction [the compound results in decreased activity of CAT protein] (PMID 19961921)
- Melatonin inhibits the reaction [the compound results in increased expression of CCL5 mRNA] (PMID 31330490)
- CES2 protein results in increased metabolism of the compound (PMID 19249324)
- Melatonin inhibits the reaction [the compound results in increased expression of CYBB mRNA] (PMID 31330490)
- the compound binds to and results in increased activity of ESR1 protein (PMID 33049310)
- Melatonin inhibits the reaction [the compound results in increased expression of HSPA1A mRNA] (PMID 31330490)
- the compound inhibits the reaction [Tetradecanoylphorbol Acetate results in increased secretion of IFNG protein] (PMID 12755381)
- the compound inhibits the reaction [Tetradecanoylphorbol Acetate results in increased secretion of IL4 protein] (PMID 12755381)
- Melatonin inhibits the reaction [the compound results in increased expression of NFE2L2 mRNA] (PMID 31330490)
- Melatonin inhibits the reaction [the compound results in increased expression of NOS2 mRNA] (PMID 31330490)
- Melatonin inhibits the reaction [the compound results in increased expression of NOX5 mRNA] (PMID 31330490)
- Melatonin inhibits the reaction [the compound results in decreased activity of NQO1 protein] (PMID 31330490)
- Melatonin inhibits the reaction [the compound results in increased expression of NQO1 mRNA] (PMID 31330490)
- Silybin inhibits the reaction [the compound results in decreased activity of NQO1 protein] (PMID 31330490)
- the compound inhibits the reaction [pregna-4,17-diene-3,16-dione results in decreased activity of NR1H4 protein] (PMID 25257666)
- the compound binds to and results in increased activity of NR1I2 protein (PMID 21115097, 33049310)
- the compound binds to and results in increased activity of PPARG protein (PMID 33049310)
- Melatonin inhibits the reaction [the compound results in increased expression of SQSTM1 mRNA] (PMID 31330490)
- the compound binds to and results in increased activity of THRB protein (PMID 33049310)
- Melatonin inhibits the reaction [the compound results in decreased expression of TRAPPC6A mRNA] (PMID 31330490)

Effects on cell and tissue processes:
- the compound results in increased activation of cysteine-type endopeptidase activity, in Neurons, Cell Line, Tumor (PMID 32028016)
- [the compound results in decreased plasma membrane organization] which results in increased adenylate kinase activity, in Neurons, Cell Line, Tumor, Extracellular Fluid (PMID 32028016)
- the compound results in increased adenylate kinase activity, in Neurons, Cell Line, Tumor, Extracellular Fluid (PMID 32028016)
- the compound affects calcium ion transport, in Bone and Bones, Cell Line, Tumor (PMID 32314600)
- [the compound affects calcium ion transport] which results in increased uptake of Calcium, in Bone and Bones, Cell Line, Tumor (PMID 32314600)
- 1-(2-(3-(4-methoxyphenyl)propoxy)-4-methoxyphenylethyl)-1H-imidazole inhibits the reaction [[the compound affects cellular calcium ion homeostasis] which results in increased abundance of Calcium], in Bone and Bones, Cell Line, Tumor (PMID 32314600)
- 1,2-bis(2-aminophenoxy)ethane N,N,N',N'-tetraacetic acid acetoxymethyl ester inhibits the reaction [[the compound affects cellular calcium ion homeostasis] which results in increased abundance of Calcium], in Bone and Bones, Cell Line, Tumor (PMID 32314600)
- 1-(6-((3-methoxyestra-1,3,5(10)-trien-17-yl)amino)hexyl)-1H-pyrrole-2,5-dione inhibits the reaction [[the compound affects cellular calcium ion homeostasis] which results in increased abundance of Calcium], in Bone and Bones, Cell Line, Tumor (PMID 32314600)
- the compound affects cellular calcium ion homeostasis, in Bone and Bones, Cell Line, Tumor (PMID 32314600)
- [the compound affects cellular calcium ion homeostasis] which results in increased abundance of Calcium, in Bone and Bones, Cell Line, Tumor (PMID 32314600)
- Econazole inhibits the reaction [[the compound affects cellular calcium ion homeostasis] which results in increased abundance of Calcium], in Bone and Bones, Cell Line, Tumor (PMID 32314600)
- Nifedipine inhibits the reaction [[the compound affects cellular calcium ion homeostasis] which results in increased abundance of Calcium], in Bone and Bones, Cell Line, Tumor (PMID 32314600)
- Tetradecanoylphorbol Acetate inhibits the reaction [[the compound affects cellular calcium ion homeostasis] which results in increased abundance of Calcium], in Bone and Bones, Cell Line, Tumor (PMID 32314600)
- the compound results in decreased cellular metabolic process, in Neurons, Cell Line, Tumor (PMID 32028016)
- the compound results in decreased cellular metabolic process, in Bone and Bones, Cell Line, Tumor (PMID 32314600)
- the compound results in increased lipid oxidation, in Neural Stem Cells, Cell Line, Tumor (PMID 31330490)
- [the compound results in increased lipid oxidation] which results in increased abundance of Malondialdehyde, in Neural Stem Cells, Cell Line, Tumor (PMID 31330490)
- Melatonin inhibits the reaction [the compound results in increased lipid oxidation], in Neural Stem Cells, Cell Line, Tumor (PMID 31330490)
- Melatonin inhibits the reaction [[the compound results in increased lipid oxidation] which results in increased abundance of Malondialdehyde], in Neural Stem Cells, Cell Line, Tumor (PMID 31330490)
- 6-hydroxy-2,5,7,8-tetramethylchroman-2-carboxylic acid inhibits the reaction [the compound results in increased negative regulation of cell population proliferation], in Neural Stem Cells, Cell Line, Tumor (PMID 31330490)
- Acetylcysteine inhibits the reaction [the compound results in increased negative regulation of cell population proliferation], in Neural Stem Cells, Cell Line, Tumor (PMID 31330490)
- the compound results in increased negative regulation of cell population proliferation, in Neural Stem Cells, Cell Line, Tumor (PMID 31330490)
- Melatonin inhibits the reaction [the compound results in increased negative regulation of cell population proliferation], in Neural Stem Cells, Cell Line, Tumor (PMID 31330490)
- Silybin inhibits the reaction [the compound results in increased negative regulation of cell population proliferation], in Neural Stem Cells, Cell Line, Tumor (PMID 31330490)
- the compound results in decreased plasma membrane organization, in Neurons, Cell Line, Tumor (PMID 32028016)
- the compound results in increased positive regulation of blood-brain barrier permeability, in Cerebral Cortex, Capillaries, Endothelial Cells, Cell Line (PMID 36167171)
- the compound results in increased positive regulation of intracellular estrogen receptor signaling pathway, in Mammary Glands, Human, Cell Line (PMID 25449125)
- 6-hydroxy-2,5,7,8-tetramethylchroman-2-carboxylic acid inhibits the reaction [the compound results in increased positive regulation of nitric oxide biosynthetic process], in Neural Stem Cells, Cell Line, Tumor (PMID 31330490)
- the compound results in increased positive regulation of nitric oxide biosynthetic process, in Neural Stem Cells, Cell Line, Tumor (PMID 31330490)
- Melatonin inhibits the reaction [the compound results in increased positive regulation of nitric oxide biosynthetic process], in Neural Stem Cells, Cell Line, Tumor (PMID 31330490)
- Silybin inhibits the reaction [the compound results in increased positive regulation of nitric oxide biosynthetic process], in Neural Stem Cells, Cell Line, Tumor (PMID 31330490)
- 6-hydroxy-2,5,7,8-tetramethylchroman-2-carboxylic acid inhibits the reaction [the compound results in increased positive regulation of reactive oxygen species biosynthetic process], in Neural Stem Cells, Cell Line, Tumor (PMID 31330490)
- Acetylcysteine inhibits the reaction [the compound results in increased positive regulation of reactive oxygen species biosynthetic process], in Neural Stem Cells, Cell Line, Tumor (PMID 31330490)
- the compound results in increased positive regulation of reactive oxygen species biosynthetic process, in Neural Stem Cells, Cell Line, Tumor (PMID 31330490)
- Melatonin inhibits the reaction [the compound results in increased positive regulation of reactive oxygen species biosynthetic process], in Neural Stem Cells, Cell Line, Tumor (PMID 31330490)
- Silybin inhibits the reaction [the compound results in increased positive regulation of reactive oxygen species biosynthetic process], in Neural Stem Cells, Cell Line, Tumor (PMID 31330490)
- the compound affects reactive oxygen species metabolic process, in Neurons, Cell Line, Tumor (PMID 32028016)
- [the compound affects reactive oxygen species metabolic process] which results in increased abundance of Reactive Oxygen Species, in Neurons, Cell Line, Tumor (PMID 32028016)
- the compound results in increased xenobiotic transport across blood-brain barrier, in Cerebral Cortex, Capillaries, Endothelial Cells, Cell Line (PMID 36167171)

Compound: cyfluthrin (MeSH C052570)
